MNXR182077: quinone reductase

Reaction: ubiquinol-7 (MNXM13205) + NADP(+) (MNXM5) = ubiquinone-7 (MNXM13206) + H(+) (MNXM1) + NADPH (MNXM738702)
Mass and charge balanced.
Compounds:
- ubiquinol-7 (MNXM13205; chebi:84432), C44H68O4, charge 0, SMILES COC1=C(O)C(C)=C(C/C=C(\C)CC/C=C(\C)CC/C=C(\C)CC/C=C(\C)CC/C=C(\C)CC/C=C(\C)CCC=C(C)C)C(O)=C1OC
- NADP(+) (MNXM5; chebi:58349), C21H25N7O17P3, charge -3, SMILES NC(=O)C1=CC=C[N+]([C@@H]2O[C@H](COP(=O)([O-])OP(=O)([O-])OC[C@H]3O[C@@H](N4C=NC5=C4N=CN=C5N)[C@H](OP(=O)([O-])[O-])[C@@H]3O)[C@@H](O)[C@H]2O)=C1
- ubiquinone-7 (MNXM13206; chebi:46448), C44H66O4, charge 0, SMILES COC1=C(OC)C(=O)C(C/C=C(\C)CC/C=C(\C)CC/C=C(\C)CC/C=C(\C)CC/C=C(\C)CC/C=C(\C)CCC=C(C)C)=C(C)C1=O
- H(+) (MNXM1; mnx:PROTON), H, charge 1, SMILES [H+]
- NADPH (MNXM738702; chebi:57783), C21H26N7O17P3, charge -4, SMILES NC(=O)C1=CN([C@@H]2O[C@H](COP(=O)([O-])OP(=O)([O-])OC[C@H]3O[C@@H](N4C=NC5=C4N=CN=C5N)[C@H](OP(=O)([O-])[O-])[C@@H]3O)[C@@H](O)[C@H]2O)C=CC1
EC numbers: 1.6.5.2 (NAD(P)H dehydrogenase (quinone))

The same reaction in each source database:
- ModelSEED rxn36838 (quinone reductase; DT-diaphorase; NAD(P)H dehydrogenase; NAD(P)H dehydrogenase (quinone); NAD(P)H menadione reductase; NAD(P)H-quinone dehydrogenase; NAD(P)H-quinone oxidoreductase; NAD(P)H2 dehydrogenase (quinone); NAD(P)H: (quinone-acceptor)oxidoreductase; NAD(P)H: menadione oxidoreductase; NAD(P)H:(quinone-acceptor) oxidoreductase; NAD(P)H:quinone oxidoreductase; NADH-menadione reductase; NQO1; NQOR-RXN.c.metaexp.CPD-9717_CPD-9955_NADP_NADPH; QR1; dehydrogenase, reduced nicotinamide adenine dinucleotide (phosphate, quinone); diaphorase; flavoprotein NAD(P)H-quinone reductase; menadione oxidoreductase; menadione reductase; naphthoquinone reductase; p-benzoquinone reductase; phylloquinone reductase; reduced NAD(P)H dehydrogenase; reduced nicotinamide-adenine dinucleotide (phosphate) dehydrogenase; viologen accepting pyridine nucleotide oxidoreductase; vitamin K reductase; vitamin-K reductase): NADPH + H+ + coenzyme-Q7 = NADP + ubiquinol(7)
- ModelSEED rxn36916 (quinone reductase; DT-diaphorase; NAD(P)H dehydrogenase; NAD(P)H dehydrogenase (quinone); NAD(P)H menadione reductase; NAD(P)H-quinone dehydrogenase; NAD(P)H-quinone oxidoreductase; NAD(P)H2 dehydrogenase (quinone); NAD(P)H: (quinone-acceptor)oxidoreductase; NAD(P)H: menadione oxidoreductase; NAD(P)H:(quinone-acceptor) oxidoreductase; NAD(P)H:quinone oxidoreductase; NADH-menadione reductase; NQO1; NQOR-RXN.d.metaexp.CPD-9717_CPD-9955_NADP_NADPH; QR1; dehydrogenase, reduced nicotinamide adenine dinucleotide (phosphate, quinone); diaphorase; flavoprotein NAD(P)H-quinone reductase; menadione oxidoreductase; menadione reductase; naphthoquinone reductase; p-benzoquinone reductase; phylloquinone reductase; reduced NAD(P)H dehydrogenase; reduced nicotinamide-adenine dinucleotide (phosphate) dehydrogenase; viologen accepting pyridine nucleotide oxidoreductase; vitamin K reductase; vitamin-K reductase): NADPH + H+ + coenzyme-Q7 = NADP + ubiquinol(7)
